A compound

## Properties
Formula: C18H31OSR

## Pathways
Biosynthesis of unsaturated fatty acids (map01040)
Fatty acid metabolism (map01212)

## Classification
Lipids > FA  Fatty acyls > FA07 Fatty esters > FA0706 Fatty acyl ACPs

This compound is Linoleoyl-[acyl-carrier protein].
KEGG compound C16160
Also called: Linoleoyl-ACP; (9Z,12Z)-Octadecadienoyl-[acyl-carrier protein]; (9Z,12Z)-Octadecadienoyl-ACP

## Cross-references
PubChem: 47205470
